Globoside DSGG (d18:1(4E))

SwissLipids class SLM:000758194.
Synonyms: alpha-NeuAc-(2->3)-beta-D-Gal-(1->3)-[alpha-NeuAc-(2->6)]-beta-D-GalNAc-(1->3)-alpha-D-Gal-(1->4)-beta-D-Gal-(1->4)-beta-D-Glc-(1<->1')-N-acylsphingosine
Parent class: Globoside DSGG
Formula: C73H121N4O44R
SMILES: [C@H]([C@@H](/C=C/CCCCCCCCCCCCC)O)(NC(=O)*)CO[C@@H]1O[C@@H]([C@@H](O[C@@H]2O[C@@H]([C@H](O[C@@H]3[C@@H]([C@@H](O[C@H]4[C@@H]([C@H]([C@H]([C@H](O4)CO[C@]5(O[C@@]([C@@H]([C@H](C5)O)NC(C)=O)([H])[C@@H]([C@@H](CO)O)O)C([O-])=O)O)O[C@H]6[C@@H]([C@@H](O[C@]7(O[C@@]([C@@H]([C@H](C7)O)NC(C)=O)([H])[C@@H]([C@@H](CO)O)O)C([O-])=O)[C@H]([C@@H](CO)O6)O)O)NC(C)=O)[C@H]([C@@H](CO)O3)O)O)[C@@H]([C@H]2O)O)CO)[C@@H]([C@H]1O)O)CO
ChEBI: CHEBI:140721
Lipid structures in the class: 85